Triprolidine hydrochloride (USP)
KEGG drug D01782
Also called: Triprolidine hydrochloride hydrate (JAN); Venen (TN)

[Properties]
* Formula: C19H22N2. HCl. H2O
* Exact mass: 332.1655
* Mol weight: 332.87

[Efficacy]
* Antiallergic, Antipruritic, H1 receptor antagonist

[Targets]
* HRH1

[Pathways of the targets]
* Neuroactive ligand-receptor interaction (hsa04080)
* Inflammatory mediator regulation of TRP channels (hsa04750)

[Interactions]
* Drug interaction

[Class]
* Anti-allergic agent
* DG01557  Histamine receptor antagonist
* DG01482  Histamine receptor H1 antagonist

[Classification]
* Anatomical Therapeutic Chemical (ATC) classification > R RESPIRATORY SYSTEM > R06 ANTIHISTAMINES FOR SYSTEMIC USE > R06A ANTIHISTAMINES FOR SYSTEMIC USE > R06AX Other antihistamines for systemic use > R06AX07 Triprolidine
* Classification of Japanese OTC drugs > Agents for otolaryngologic use > 69 Oral medicine for nasal inflammation
* Risk category of Japanese OTC drugs > Second-class OTC drugs > Inorganic and organic chemicals > Triprolidine
* Drug groups > Anti-allergic agent > DG01557  Histamine receptor antagonist > DG01482  Histamine receptor H1 antagonist > DG01111  Triprolidine
* Target-based classification of drugs > G Protein-coupled receptors > Rhodopsin family > Histamine > HRH1
* Rx-to-OTC switch list in the USA [br08315.html]

[Comment]
* ATC code: R06AX07
* Chemical structure group: DG01111

[Cross-references]
* CAS: 6138-79-0
* PubChem: 7848844
* ChEBI: 32265
* LigandBox: D01782
* J-GLOBAL: J1.591.795D
